LILRB2: innate immunity interactions
Curated in InnateDB. Organism: Homo sapiens.

- LILRB2 physically associates with HLA-A, HLA-B, HLA-C (MHC I) (physical association). fluorescent resonance energy transfer, basophilic myeloblast, peripheral blood, PMID 17420263